Pathway: dTTP biosynthesis
Organism: Pyrobaculum aerophilum (strain ATCC 51768 / DSM 7523 / JCM 9630 / CIP 104966 / NBRC 100827 / IM2)

Class: Pyrimidine metabolism

Member: Flavin-dependent thymidylate synthase, gene thyX (PAE1837), UniProt Q8ZWD6, EC 2.1.1.148
  dUMP + (6R)-5,10-methylene-5,6,7,8-tetrahydrofolate + NADPH + H(+) = dTMP + (6S)-5,6,7,8-tetrahydrofolate + NADP(+) [RHEA:29043]
  Cofactors: FAD
  Evidence for the pathway: by sequence model
